ATP-dependent DNA helicase Q4 (gene RECQL4, UniProt O94761, HMDBP11907, locus 8q24.3); also called DNA helicase, RecQ-like type 4, RTS, RecQ protein-like 4, RecQ4

Organism: Homo sapiens
EC: 5.6.2.4
Specific function: DNA-dependent ATPase. May modulate chromosome segregation.
Domains: Drc1-Sld2 (PF11719)

Associated metabolites
Adenosine triphosphate; Water; ADP; Phosphate

Gene Ontology
Biological process: DNA strand renaturation; DNA recombination; DNA repair; multicellular organismal development; DNA replication
Cellular component: nucleus; cytoplasm
Molecular function: zinc ion binding; ATP-dependent 3'-5' DNA helicase activity; ATP binding; bubble DNA binding